Cis-2-enoyl-CoAs (cpd26725) in ModelSEED biochemistry

formula C25H35N7O17P3RS, charge -4; SMILES *C/C=C\C(=O)SCCNC(=O)CCNC(=O)[C@H](O)C(C)(C)COP(=O)([O-])OP(=O)([O-])OC[C@H]1O[C@@H](n2cnc3c(N)ncnc32)[C@H](O)[C@@H]1OP(=O)([O-])[O-]

Synonyms: a cis-2,3-dehydroacyl-CoA; a cis-2-enoyl-CoA

MetaCyc Cis-2-enoyl-CoAs

Formed in:
- D-3-HYDROXYACYL-COA <=> H2O + Cis-2-enoyl-CoAs (rxn24473, EC 4.2.1.17)
- NADP + ACYL-COA <=> NADPH + H+ + Cis-2-enoyl-CoAs (rxn40916, EC 1.3.1.37)